Organism: Homo sapiens
Source: DisGeNet, disease

Members (3):
1. GP1BA, GP1BB, GP9

Category: Bernard-Soulier Syndrome